CACNA2D1
Organism: Homo sapiens

Complexes listed under this subunit:
- CACNA2D1, CACNA1E [PDB; PDB:8epm]
- CACNA2D1, CACNA1C [PDB; PDB:8wea]
- CACNB3, CACNA2D1, CACNA1B [PDB; PDB:7miy]
- CACNB3, CACNA2D1, CACNA1E [PDB; PDB:8epl]
- CACNA2D1, CACNB1, CACNA1E [PDB; PDB:7yg5, PDB:7xlq]
- CACNA1A, CACNB3, CACNA2D1 [PDB; PDB:8x93, PDB:8x90]
- CACNA2D1, CACNA1B, CACNB1 [PDB; PDB:7vfv, PDB:7vfs, PDB:7vfw]
- CACNB3, CACNA2D1, CACNA1D [PDB; PDB:7uhg, PDB:7uhf, PDB:8e5b, PDB:8e5a, PDB:8e59]
- Cav1.1 voltage-gated calcium channel complex, CACNA2D1-CACNB2-CACNG1 variant: CACNA2D1 x2, CACNG1, CACNB2, CACNA1S [ComplexPortal; PMID 27273705, 14755292, 26680202]
- Cav1.1 voltage-gated calcium channel complex, CACNA2D1-CACNB4-CACNG1 variant: CACNB4, CACNA2D1 x2, CACNG1, CACNA1S [ComplexPortal; PMID 27273705, 14755292, 26680202]
- Cav1.1 voltage-gated calcium channel complex, CACNA2D1-CACNB3-CACNG1 variant: CACNB3, CACNA2D1 x2, CACNG1, CACNA1S [ComplexPortal; PMID 27273705, 14755292, 26680202]
- Cav1.2 voltage-gated calcium channel complex, CACNA2D1-CACNB1 variant: CACNA2D1 x2, CACNB1, CACNA1C [ComplexPortal; PMID 34072954, 15111104, 27481713, 14755292, 16299511, 16382099]
- Cav1.2 voltage-gated calcium channel complex, CACNA2D1-CACNB4 variant: CACNB4, CACNA2D1 x2, CACNA1C [ComplexPortal; PMID 34072954, 15111104, 27481713, 14755292, 16299511, 16382099]
- Cav1.1 voltage-gated calcium channel complex, CACNA2D1-CACNB1-CACNG1 variant: CACNA2D1 x2, CACNB1, CACNG1, CACNA1S [ComplexPortal; PMID 15111104, 18688235, 27273705, 14755292, 26680202, 16382099]
- Cav1.2 voltage-gated calcium channel complex, CACNA2D1-CACNB2 variant: CACNA2D1 x2, CACNB2, CACNA1C [ComplexPortal, PDB; PMID 34072954, 15111104, 27481713, 14755292, 16299511, 16382099; PDB:8hlp, PDB:8hma, PDB:8hmb]
- Cav1.2 voltage-gated calcium channel complex, CACNA2D1-CACNB3 variant: CACNB3, CACNA2D1 x2, CACNA1C [ComplexPortal, PDB; PMID 34072954, 15111104, 27481713, 14755292, 16299511, 16382099; PDB:8fhs, PDB:8we9, PDB:8we6]
- voltage-gated calcium channel complex: CACNB4, CACNA1A, CACNA1G, CACNG3, CACNA1F, CACNA1H, PPM1A, CACNB3, CACNA2D1, CACNG7, CACNA1B, CACNA1D, CACNB1, CACNG1, CACNB2, CACNA1S, CACNA1C, CACNA1E, CACNG8, CACNG6, CACNA2D2, CACNA1I, CACNG2 [Compleat; PMID 11160515, 10861024, 16525042, 15897456, 10221464, 8387489, 11170751, 12130699, 9852570]